Glycine, serine, alanine, and threonine metabolism in Homo sapiens
Subsystem of Recon3D flux-consistent model, a genome-scale metabolic model of Homo sapiens, version 3.01. It holds 47 reactions and 29 genes.

1. Aminoacetone:Oxygen Oxidoreductase (Deaminating) (Flavin-Containing), EC 1.4.3.6
   Water + Oxygen + Ammonioacetone -> Hydrogen Peroxide + Ammonium + Methylglyoxal  (cytosol)
   Genes: AOC3
   Evidence: PMID 10328770, 12878330

2. Choline Dehydrogenase (FAD Acceptor), Mitochondrial, EC 1.1.99.1
   Flavin Adenine Dinucleotide Oxidized + Choline -> Flavin Adenine Dinucleotide Reduced + Betaine Aldehyde  (mitochondrion)
   Genes: CHDH
   Evidence: PMID 15321791

3. Betaine-Aldehyde Dehydrogenase, Mitochondrial, EC 1.2.1.8
   Water + Nicotinamide Adenine Dinucleotide + Betaine Aldehyde -> 2 Proton + Nicotinamide Adenine Dinucleotide - Reduced + Glycine Betaine  (mitochondrion)
   Evidence: PMID 15321791

4. Dimethylglycine Dehydrogenase, Mitochondrial, EC 1.5.99.2
   Water + Flavin Adenine Dinucleotide Oxidized + N,N-Dimethylglycine -> Flavin Adenine Dinucleotide Reduced + Formaldehyde + Sarcosine  (mitochondrion)
   Genes: DMGDH
   Evidence: PMID 10767172, 1123190

5. Glycine Hydroxymethyltransferase, Reversible, Mitochondrial, EC 2.1.2.1
   5,6,7,8-Tetrahydrofolate + L-Serine <-> Water + Glycine + 5,10-Methylenetetrahydrofolate  (mitochondrion)
   Genes: SHMT2 or SHMT1
   Evidence: PMID 8505317, 8611185, 9038835

6. 5-Aminolevulinate Synthase, EC 2.3.1.37
   Proton + Glycine + Succinyl Coenzyme A -> Coenzyme A + Carbon Dioxide + 5-Amino-4-Oxopentanoate  (mitochondrion)
   Genes: ALAS2 or GCAT or ALAS1 or ALAS1
   Evidence: PMID 2263504

7. Glycine-Cleavage Complex (Lipoamide), Mitochondrial, EC 1.4.4.2
   Proton + Glycine + Lipoamide <-> Carbon Dioxide + S-Aminomethyldihydrolipoamide  (mitochondrion)
   Genes: AMT and DLD and GLDC and GCSH
   Evidence: PMID 15355973

8. Glycine-Cleavage System (Lipoamide) Irreversible, Mitochondrial, EC 2.1.2.10
   5,6,7,8-Tetrahydrofolate + S-Aminomethyldihydrolipoamide -> Ammonium + 5,10-Methylenetetrahydrofolate + Dihydrolipoamide  (mitochondrion)
   Genes: AMT and DLD and GLDC and GCSH
   Evidence: PMID 15355973

9. Glycine-Cleavage Complex (Lipoamide), Mitochondrial, EC 2.1.2.10
   Nicotinamide Adenine Dinucleotide + Dihydrolipoamide <-> Proton + Nicotinamide Adenine Dinucleotide - Reduced + Lipoamide  (mitochondrion)
   Genes: AMT and DLD and GLDC and GCSH
   Evidence: PMID 15355973

10. Glycine-Cleavage Complex (Lipoylprotein), Mitochondrial, EC 2.1.2.10
   Proton + Glycine + Lipoylprotein <-> Carbon Dioxide + S-Aminomethyldihydrolipoylprotein  (mitochondrion)
   Genes: AMT and DLD and GLDC and GCSH
   Evidence: PMID 15355973

11. Glycine-Cleavage Complex (Lipoylprotein) Irreversible, Mitochondrial, EC 2.1.2.10
   5,6,7,8-Tetrahydrofolate + S-Aminomethyldihydrolipoylprotein -> Ammonium + 5,10-Methylenetetrahydrofolate + Dihydrolipolprotein  (mitochondrion)
   Genes: AMT and DLD and GLDC and GCSH
   Evidence: PMID 15355973

12. Glycine-Cleavage Complex (Lipoylprotein), Mitochondrial, EC 1.8.1.4
   Nicotinamide Adenine Dinucleotide + Dihydrolipolprotein <-> Proton + Nicotinamide Adenine Dinucleotide - Reduced + Lipoylprotein  (mitochondrion)
   Genes: AMT and DLD and GLDC and GCSH
   Evidence: PMID 15355973

13. Glycine C-Acetyltransferase, EC 2.3.1.29
   Acetyl Coenzyme A + Glycine <-> Coenzyme A + L-2-Amino-3-Oxobutanoic Acid  (mitochondrion)
   Genes: GCAT
   Evidence: PMID 10712613

14. L-2-Amino-3-Oxobutanoate Decarboxylation, Mitochondrial (Spontaneous), EC 1.1.1.381
   Proton + L-2-Amino-3-Oxobutanoic Acid -> Carbon Dioxide + Ammonioacetone  (mitochondrion)
   Evidence: PMID 12097150
   Note: Spontaneous reaction

15. Glycine N-Acyltransferase, EC 2.3.1.13
   3-Methylbut-2-Enoyl Coenzyme A + Glycine <-> Proton + Coenzyme A + 3-Methylcrotonoylglycine  (mitochondrion)
   Genes: GLYAT
   Evidence: PMID 11406611, 657530

16. Glycine N-Acyltransferase, EC 2.3.1.13
   Isovaleryl Coenzyme A + Glycine <-> Proton + Coenzyme A + Isovalerylglycine  (mitochondrion)
   Genes: GLYAT
   Evidence: PMID 3707752

17. Glycine N-Acyltransferase, EC 2.3.1.13
   2-Methylbutanoyl Coenzyme A + Glycine <-> Proton + Coenzyme A + 2-Methylbutyrylglycine  (mitochondrion)
   Genes: GLYAT
   Evidence: PMID 3707752

18. Glycine N-Acyltransferase, EC 2.3.1.13
   Isobutyryl Coenzyme A + Glycine <-> Proton + Coenzyme A + Isobutyrylglycine  (mitochondrion)
   Genes: GLYAT
   Evidence: PMID 3707752

19. Acetylation of Glycine
   Acetyl Coenzyme A + Glycine -> Proton + Coenzyme A + Acetyl-Glycine  (mitochondrion)
   Evidence: PMID 24816252
   Note: metabolome data: actylglycine in blood. Similar activity as EC 2.3.1.1 - amino-acid N-acetyltransferase, localization in mitochondrial. One proton added to product side for mass and charge balancing.

20. Formation of Propionyl-Glycine, EC 2.3.1.13
   Propanoyl Coenzyme A + Glycine <-> Proton + Coenzyme A + Propionyl-Glycine  (mitochondrion)
   Genes: GLYAT
   Note: Few other gas chromatograms of urinary organic acids from patients with propionic acidaemia have been published. Duran et al (1978) showed a pattern from an atypical patient with apparently no methylcitrate excretion, but in a comparison of the profiles from eight patients confirmed the diagnostic importance of methylcitrate and 3-OH-propionate. they also observed the occurance of 3-OH-n-vlaeric, 3-oxo-n-valeric, and 2-methyl-3-OH-butyric acids and of tiglylglycine and prionylglycine in the urine of some patients.

21. Formation of Tiglylglycine, EC 2.3.1.13
   2-Methylcrotonoyl Coenzyme A + Glycine <-> Proton + Coenzyme A + Tiglyl Glycine  (mitochondrion)
   Genes: GLYAT
   Note: Few other gas chromatograms of urinary organic acids from patients with propionic acidaemia have been published. Duran et al (1978) showed a pattern from an atypical patient with apparently no methylcitrate excretion, but in a comparison of the profiles from eight patients confirmed the diagnostic importance of methylcitrate and 3-OH-propionate. they also observed the occurance of 3-OH-n-vlaeric, 3-oxo-n-valeric, and 2-methyl-3-OH-butyric acids and of tiglylglycine and prionylglycine in the urine of some patients.

22. Phosphoglycerate Dehydrogenase, EC 1.1.1.95
   Nicotinamide Adenine Dinucleotide + 3-Phospho-D-Glycerate -> Proton + Nicotinamide Adenine Dinucleotide - Reduced + 3-Phosphonatooxypyruvate  (cytosol)
   Genes: PHGDH
   Evidence: PMID 10713460

23. Phosphoserine Transaminase, EC 2.6.1.52
   L-Glutamate + 3-Phosphonatooxypyruvate -> 2-Oxoglutarate + O-Phospho-L-Serine  (cytosol)
   Genes: PSAT1 or PSAT1
   Evidence: PMID 12633500

24. Phosphoserine Phosphatase (L-Serine), EC 3.1.3.3
   Water + O-Phospho-L-Serine -> Orthophosphate + L-Serine  (cytosol)
   Genes: PSPHP1 or PSPH
   Evidence: PMID 9188776, 9573387

25. L-Serine Hydro-Lyase, EC 4.3.1.17
   L-Serine -> Water + 2-Aminoacrylic Acid  (cytosol)
   Genes: SDS
   Evidence: PMID 2674117

26. 2-Aminoacrylate Hydrolysis, EC 4.3.1.17
   Water + 2-Aminoacrylic Acid -> Ammonium + Pyruvate  (cytosol)
   Genes: SDS
   Evidence: PMID 500639
   Note: SAB  see PMID 500639:  this reaction is spontaneous

27. L-Serine:Pyruvate Aminotransferase, EC 2.6.1.51
   Pyruvate + L-Serine -> L-Alanine + 3-Hydroxypyruvate  (cytosol)
   Genes: AGXT
   Evidence: PMID 10347152, 6469715

28. Glycine Hydroxymethyltransferase, Reversible, EC 2.1.2.1
   L-Serine + 5,6,7,8-Tetrahydrofolate <-> Water + Glycine + 5,10-Methylenetetrahydrofolate  (cytosol)
   Genes: SHMT1 or SHMT1
   Evidence: PMID 8505317, 8611185, 9038835

29. Glycine N-Methyltransferase, EC 2.1.1.20
   S-Adenosyl-L-Methionine + Glycine -> Proton + S-Adenosyl-L-Homocysteine + Sarcosine  (cytosol)
   Genes: GNMT
   Evidence: PMID 10843803, 11810299

30. N, N-Dimethylglycine:Electron-Transfer Flavoprotein Oxidoreductase (Demethylating), EC 1.5.8.4
   Proton + Nicotinamide Adenine Dinucleotide Phosphate - Reduced + Formaldehyde + Sarcosine <-> Water + Nicotinamide Adenine Dinucleotide Phosphate + N,N-Dimethylglycine  (cytosol)
   Genes: PDPR or DMGDH

31. Formation of Hexanoyl-Glycine, EC 2.3.1.13
   Glycine + Hexanoyl Coenzyme A (N-C6:0Coenzyme A) -> Proton + Coenzyme A + Hexanoyl-Glycine  (cytosol)
   Genes: GLYAT
   Evidence: PMID 500826, 8283379, 22133302, 8725270
   Note: Adipic acid and hexanoylglycine, on the other hand, are both known to be formed from hexanoic acid, the former by c-oxidation (19) and the latter by conjugation with glycine (4) (Fig. 2). Thus, the three major abnormal metabolites in this patient appear to have been derived from butyric and hexanoic acids, indicating that the patient had a block in beta- oxidation of fatty acids at the stages of butyryl-CoA and hexanoyl-CoA.

32. Formation of Suberyl-Glycine, EC 2.3.1.13
   Glycine + Suberyl Coenzyme A -> Proton + Coenzyme A + Suberyl-Glycine  (cytosol)
   Genes: GLYAT
   Evidence: PMID 2775902, 947635
   Note: We describe a gas chromatographic/mass spectrometric method for the accurate determination of n-hexanoylglycine, 3-phenylpropionylglycine and suberylglycine in urine for the diagnosis of hereditary medium-chain acyl-CoA dehydrogenase (MCAD) deficiency. These acylglycines had previously been detected in urine from patients with MCAD deficiency, but their diagnostic values were unknown because of a lack of appropriate analytical methods. n-Hexanoyl(1,2-13C)glycine, 3-phenylpropionyl(2-13C,15N)glycine and suberyl(2-13C,15N)glycine were synthesized and used as internal standards. Ammonia chemical 

33. Sarcosine Oxidase, Peroxisomal, EC 1.5.3.1
   Oxygen + Water + Sarcosine -> Hydrogen Peroxide + Glycine + Formaldehyde  (peroxisome)
   Genes: PIPOX
   Evidence: PMID 10642506

34. Glycine Oxidase, Perixosomal, EC 1.4.3.19, 1.4.3.3
   Oxygen + Water + Glycine -> Hydrogen Peroxide + Glyoxylate + Ammonium  (peroxisome)
   Evidence: PMID 9038835

35. Serine-Pyruvate Aminotransferase (Irreversible), Peroxisomal, EC 2.6.1.44
   Pyruvate + L-Serine -> L-Alanine + 3-Hydroxypyruvate  (peroxisome)
   Genes: AGXT
   Evidence: PMID 10960483, 9783918

36. Acetylation of Threonine
   Acetyl Coenzyme A + L-Threonine -> Proton + Coenzyme A + Acetyl-Threonine  (mitochondrion)
   Evidence: PMID 24816252
   Note: metabolome data: actyl-threonine in blood. Similar activity as EC 2.3.1.1 - amino-acid N-acetyltransferase, localization in mitochondrial. One proton added to product side for mass and charge balance.

37. Acetylation of Homoserine
   Acetyl Coenzyme A + L-Homoserine -> Proton + Coenzyme A + Acetylhomoserine  (mitochondrion)
   Evidence: PMID 24816252
   Note: metabolome data: actyl-threonine in blood. Similar activity as EC 2.3.1.1 - amino-acid N-acetyltransferase, localization in mitochondrial. One proton added to product side for mass and charge balance.

38. HMR_4696, EC 1.1.99.1
   Nicotinamide Adenine Dinucleotide + Choline -> Proton + Nicotinamide Adenine Dinucleotide - Reduced + Betaine Aldehyde  (cytosol)
   Genes: CHDH

39. P-Cumic Alcohol:NAD+ Oxidoreductase, EC 1.2.1.8
   Water + Nicotinamide Adenine Dinucleotide + Betaine Aldehyde <-> 2 Proton + Nicotinamide Adenine Dinucleotide - Reduced + Glycine Betaine  (cytosol)
   Genes: ALDH7A1
   Evidence: PMID 10505788, 7646513

40. Betaine-Homocysteine S-Methyltransferase, EC 2.1.1.5
   L-Homocysteine + Glycine Betaine -> N,N-Dimethylglycine + L-Methionine  (cytosol)
   Genes: BHMT2 or BHMT
   Evidence: PMID 9281325

41. P-Cumic Alcohol:NADP+ Oxidoreductase, EC 1.2.1.8
   Water + Nicotinamide Adenine Dinucleotide Phosphate + Betaine Aldehyde <-> 2 Proton + Nicotinamide Adenine Dinucleotide Phosphate - Reduced + Glycine Betaine  (cytosol)
   Genes: ALDH7A1
   Evidence: PMID 10505788, 7646513

42. Glycolate:Oxygen 2-Oxidoreductase, EC 1.1.3.15
   Oxygen + Glycolate -> Hydrogen Peroxide + Glyoxylate  (cytosol)
   Genes: HAO1 or HAO2

43. ATP:L-Homoserine O-Phosphotransferase, EC 2.7.1.39
   Adenosine Triphosphate + L-Homoserine -> Proton + Adenosine Diphosphate + O-Phosphonato-L-Homoserine  (cytosol)

44. Threonine Synthase, EC 4.2.3.1
   Water + O-Phosphonato-L-Homoserine -> Orthophosphate + L-Threonine  (cytosol)
   Genes: THNSL1

45. L-Threonine Deaminase, EC 4.3.1.19
   L-Threonine -> Ammonium + 2-Oxobutanoate  (cytosol)
   Genes: SDS or SDSL
   Evidence: PMID 12361482
   Note: Previous EC number: 4.2.1.16. New EC number 4.3.1.19. Can't enter this....

46. 2-Oxobutanoate Dehydrogenase, Cytosolic, EC 1.2.7.2
   Nicotinamide Adenine Dinucleotide + 2-Oxobutanoate + Coenzyme A -> Nicotinamide Adenine Dinucleotide - Reduced + Carbon Dioxide + Propanoyl Coenzyme A  (cytosol)
   Note: as shown in Lehninger (4th ed.) for threonine degradation MM

47. HMR_4284, EC 3.1.1.13
   L-Threonine -> Acetaldehyde + Glycine  (cytosol)

Genes: SDS, AOC3, ALAS2, GCAT, ALAS1, BHMT2, BHMT, CHDH, DMGDH, AMT, DLD, GLDC, GCSH, SHMT2, SHMT1, GNMT, PHGDH, PIPOX, AGXT, ALDH7A1, GLYAT, PSAT1, PSPHP1, PSPH, THNSL1, SDSL, PDPR, HAO1, HAO2